Pathway: L-arginine biosynthesis
Organism: Mycobacterium ulcerans (strain Agy99)

Class: Amino-acid biosynthesis

Regulator: Arginine repressor, gene argR (MUL_1649), UniProt A0PP78
  Location: Cytoplasm
  Function: Regulates arginine biosynthesis genes.

Sub-pathway: L-arginine from L-ornithine and carbamoyl phosphate
Step 1 of 3: Ornithine carbamoyltransferase, gene argF (MUL_1648), UniProt A0PP77, EC 2.1.3.3
  carbamoyl phosphate + L-ornithine = L-citrulline + phosphate + H(+) [RHEA:19513]
  Location: Cytoplasm
  Evidence for the pathway: by sequence model
Step 2 of 3: Argininosuccinate synthase, gene argG (MUL_1650), UniProt A0PP79, EC 6.3.4.5
  L-citrulline + L-aspartate + ATP = 2-(N(omega)-L-arginino)succinate + AMP + diphosphate + H(+) [RHEA:10932]
  Location: Cytoplasm
  Evidence for the pathway: by sequence model
Step 3 of 3: Argininosuccinate lyase, gene argH (MUL_1651), UniProt A0PP80, EC 4.3.2.1
  2-(N(omega)-L-arginino)succinate = fumarate + L-arginine [RHEA:24020]
  Location: Cytoplasm
  Evidence for the pathway: by sequence model

Sub-pathway: N(2)-acetyl-L-ornithine from L-glutamate
Step 2 of 4: Acetylglutamate kinase, gene argB (MUL_1646), UniProt A0PP75, EC 2.7.2.8
  N-acetyl-L-glutamate + ATP = N-acetyl-L-glutamyl 5-phosphate + ADP [RHEA:14629]
  Location: Cytoplasm
  Evidence for the pathway: by sequence model
